# FCRL4 (Fc receptor like 4)

Organism: Homo sapiens
Source: PhosphoSitePlus regulatory sites

Modified sites with a known effect (3):
- Y451 phosphorylation: QVELQSLyVDVHPKK | function: molecular association, regulation | process: signaling pathway regulation | protein binding: Ig-alpha (induced) | note: all 3 sites (Y451, Y463, Y493) inhibits BCR signaling and enhances TLR9 signaling | PMID 21908428; 25972488
- Y463 phosphorylation: PKKGDLVySEIQTTQ | function: molecular association, regulation | process: signaling pathway regulation | protein binding: Ig-alpha (induced) | note: all 3 sites (Y451, Y463, Y493) inhibits BCR signaling and enhances TLR9 signaling | PMID 21908428; 25972488
- Y493 phosphorylation: DKDVSVVySEVKTQH | function: molecular association, regulation | process: signaling pathway regulation | protein binding: Ig-alpha (induced) | note: all 3 sites (Y451, Y463, Y493) inhibits BCR signaling and enhances TLR9 signaling | PMID 21908428; 25972488

Protein type: Membrane protein, integral
UniProt: Q96PJ5
